RNA Pol II CTD phosphorylation and interaction with CE during HIV infection

Organism: Homo sapiens
Source: Reactome R-HSA-167160

To facilitate co-transcriptional capping, and thereby restrict the cap structure to RNAs made by RNA polymerase II, the capping enzymes bind directly to the RNA polymerase II. The C-terminal domain of the largest Pol II subunit contains several phosphorylation sites on its heptapeptide repeats. The capping enzyme guanylyltransferase and the methyltransferase bind specifically to CTD phosphorylated at Serine 5 within the CTD. Kinase subunit of TFIIH, Cdk7, catalyzes this phosphorylation event that occurs near the promoter. In addition, it has been shown that binding of capping enzyme to the Serine-5 phosphorylated CTD stimulates guanylyltransferase activity in vitro.

Parent pathway: Transcription of the HIV genome

Steps in order:

(1) Extrusion of 5'-end of 30 nt long HIV-1 transcript through the pore in Pol II complex
Equation: HIV-1 transcription complex containing transcript to +30 -> HIV-1 transcription complex containing extruded transcript to +30
Location: nucleoplasm
At the beginning of this reaction, 1 molecule of 'HIV-1 transcription complex containing transcript to +30' is present. At the end of this reaction, 1 molecule of 'HIV-1 transcription complex containing extruded transcript to +30' is present.
This reaction takes place in the 'nucleus' (Buratowski 2009).
Where:
  HIV-1 transcription complex containing transcript to +30 = complex of TFIIH, RNA Polymerase II (unphosphorylated):TFIIF complex, HIV-1 template DNA:30 nt transcript hybrid
  TFIIH = complex of GTF2H2, GTF2H5, ERCC2, ERCC3, GTF2H4, CAK, GTF2H1, GTF2H3
  CAK = complex of CDK7, MNAT1, CCNH
  RNA Polymerase II (unphosphorylated):TFIIF complex = complex of TFIIF, RNA Polymerase II holoenzyme complex (unphosphorylated)
  TFIIF = complex of GTF2F2, GTF2F1
  RNA Polymerase II holoenzyme complex (unphosphorylated) = complex of POLR2J, POLR2G, POLR2H, POLR2E, POLR2L, POLR2B, POLR2K, POLR2I, POLR2D, POLR2A, POLR2C, POLR2F
  HIV-1 transcription complex containing extruded transcript to +30 = complex of TFIIH, RNA Polymerase II (unphosphorylated):TFIIF complex, HIV-1 template DNA:30 nt transcript hybrid
References, PMID: 19941815
Follows, from another pathway: Addition of nucleotides between position +11 and +30 on HIV-1 transcript (in RNA Polymerase II HIV Promoter Escape)
Next: step 2

(2) Phosphorylation (Ser5) of RNA pol II CTD
Equation: 13 ATP + HIV-1 transcription complex containing extruded transcript to +30 -> HIV-1 transcription complex with (ser5) phosphorylated CTD containing extruded transcript to +30 + 13 ADP
Location: nucleoplasm
Catalysed by: Pol II transcription complex containing extruded transcript to +30, protein serine/threonine kinase activity (active unit: CDK7) (EC 2.7.11.-)
Phosphorylation of serine 5 residue at the CTD of pol II largest subunit is an important step signaling the end of initiation and escape into processive elongation processes. Cdk7 protein subunit of TFIIH phosphorylates RNA Pol II CTD serine 5 residues on its heptad repeats (Buratowski 2009).
Where:
  HIV-1 transcription complex with (ser5) phosphorylated CTD containing extruded transcript to +30 = complex of RNA polymerase II (phosphorylated):TFIIF complex, TFIIH, HIV-1 template DNA:30 nt transcript hybrid
  RNA polymerase II (phosphorylated):TFIIF complex = complex of TFIIF, RNA Polymerase II holoenzyme complex (phosphorylated)
  RNA Polymerase II holoenzyme complex (phosphorylated) = complex of POLR2J, POLR2G, POLR2H, POLR2E, POLR2L, POLR2B, POLR2K, POLR2I, POLR2D, POLR2C, POLR2F, p-S5(CTD)-POLR2A
  p-S5(CTD)-POLR2A: with O-phospho-L-serine at 1843, O-phospho-L-serine at 1850, O-phospho-L-serine at 1857, O-phospho-L-serine at 1864, O-phospho-L-serine at 1871, O-phospho-L-serine at 1878, O-phospho-L-serine at 1892, O-phospho-L-serine at 1899, O-phospho-L-serine at 1906, O-phospho-L-serine at 1913, O-phospho-L-serine at 1920, O-phospho-L-serine at 1927, O-phospho-L-serine at 1934
  Pol II transcription complex containing extruded transcript to +30 = complex of TFIIH, template DNA:30 nt transcript hybrid, RNA Polymerase II (unphosphorylated):TFIIF complex
References, PMID: 19941815
Next: step 3

(3) RNA Polymerase II CTD (phosphorylated) binds to CE
Equation: RNGTT + HIV-1 transcription complex with (ser5) phosphorylated CTD containing extruded transcript to +30 -> RNA Pol II with phosphorylated CTD: CE complex
Location: nucleoplasm
At the beginning of this reaction, 1 molecule of 'mRNA capping enzyme', and 1 molecule of 'HIV-1 transcription complex with (ser5) phosphorylated CTD containing extruded transcript to +30' are present. At the end of this reaction, 1 molecule of 'RNA Pol II with phosphorylated CTD: CE complex' is present.
This reaction takes place in the 'nucleus'.
Where:
  RNA Pol II with phosphorylated CTD: CE complex = complex of RNA polymerase II (phosphorylated):TFIIF complex, RNGTT, TFIIH, HIV-1 template DNA:30 nt transcript hybrid
References, PMID: 24354960
Next: step 4

(4) Activation of GT
Equation: RNA Pol II with phosphorylated CTD: CE complex -> RNA Pol II with phosphorylated CTD: CE complex with activated GT
Location: nucleoplasm
At the beginning of this reaction, 1 molecule of 'RNA Pol II with phosphorylated CTD: CE complex' is present. At the end of this reaction, 1 molecule of 'RNA Pol II with phosphorylated CTD: CE complex with activated GT' is present.
This reaction takes place in the 'nucleus'.
Where:
  RNA Pol II with phosphorylated CTD: CE complex with activated GT = complex of RNA polymerase II (phosphorylated):TFIIF complex, RNGTT, TFIIH, HIV-1 template DNA:30 nt transcript hybrid
References, PMID: 24354960
Next: step 5

(5) SPT5 subunit of Pol II binds the RNA triphosphatase (RTP)
Equation: RNA Pol II with phosphorylated CTD: CE complex with activated GT + RNMT + p-SUPT5H -> CE:Pol II CTD:Spt5 complex
Location: nucleoplasm
The capping enzyme interacts with the Spt5 subunit of transcription elongation factor DSIF. This interaction may couple the capping reaction with promoter escape or elongation, thereby acting as a "checkpoint" to assure that capping has occurred before the polymerase proceeds to make the rest of the transcript (Gonatopoulos-Pournatzis et al.2011).
Where:
  p-SUPT5H: with phosphorylated residue
  CE:Pol II CTD:Spt5 complex = complex of RNGTT, RNA polymerase II (phosphorylated):TFIIF complex, TFIIH, RNMT, p-SUPT5H, HIV-1 template DNA:30 nt transcript hybrid
References, PMID: 24354960

Participating genes (27): CCNH, CDK7, ERCC2, ERCC3, GTF2F1, GTF2F2, GTF2H1, GTF2H2, GTF2H3, GTF2H4, GTF2H5, MNAT1, POLR2A, POLR2B, POLR2C, POLR2D, POLR2E, POLR2F, POLR2G, POLR2H, POLR2I, POLR2J, POLR2K, POLR2L, RNGTT, RNMT, SUPT5H